MNXR100876: Isopentenyl-diphosphate transport

Reaction: isopentenyl diphosphate (MNXM83) [side 1] = isopentenyl diphosphate (MNXM83) [side 2]
Mass and charge balanced. Transport between compartments.
Compounds:
- isopentenyl diphosphate (MNXM83; chebi:128769), C5H9O7P2, charge -3, SMILES C=C(C)CCOP(=O)([O-])OP(=O)([O-])[O-]

The same reaction in each source database:
- BiGG IPDPth (Isopentenyl-diphosphate transport): Isopentenyl diphosphate [cytosol] = Isopentenyl diphosphate [chloroplast]
- BiGG IPDPtm (Isopentenyl diphosphate transport mitochondrial): Isopentenyl diphosphate [mitochondrion] = Isopentenyl diphosphate [cytosol]
- BiGG IPDPtr (Isopentenyl diphosphate transport (ER)): Isopentenyl diphosphate [cytosol] = Isopentenyl diphosphate [endoplasmic reticulum]
- BiGG IPDPtx (Isopentenyl diphosphate transport (peroxisome)): Isopentenyl diphosphate [cytosol] = Isopentenyl diphosphate [peroxisome]
- ModelSEED rxn13332 (Isopentenyl diphosphate transport, mitochondrial; IPDPtm; Isopentenyl diphosphate transport; isopentenyl-diphosphate transport): Isopentenyldiphosphate [inside] = Isopentenyldiphosphate [outside]
- ModelSEED rxn32834 (Isopentenyl diphosphate transport; TR_met756_c_r; isopentenyl-diphosphate transport): Isopentenyldiphosphate [inside] = Isopentenyldiphosphate [outside]
- ModelSEED rxn34386 (isopentenyl-diphosphate transport; Isopentenyl diphosphate transport; R_IPDPth): Isopentenyldiphosphate [outside] = Isopentenyldiphosphate [inside]
- VMH IPDPtr: Isopentenyl diphosphate [endoplasmic reticulum] => Isopentenyl diphosphate [cytosol]
- VMH IPDPtx: Isopentenyl diphosphate [peroxisome] => Isopentenyl diphosphate [cytosol]
